Polypeptide chain elongation in Bacillus anthracis (strain CDC 684 / NRRL 3495)

Class: Protein biosynthesis

Member: Elongation factor P, gene efp (BAMEG_4455), UniProt C3LKM5
  Location: Cytoplasm
  Function: Involved in peptide bond synthesis. Stimulates efficient translation and peptide-bond synthesis on native or reconstituted 70S ribosomes in vitro. Probably functions indirectly by altering the affinity of the ribosome for aminoacyl-tRNA, thus increasing their reactivity as acceptors for peptidyl transferase.
  Evidence for the pathway: by sequence model
